Possible Homo sapiens genes, matched automatically to the figure's text: CS, BDH1, ACAT1, NQO1

Caption: The hypothesized protective effect of CR on retinal degeneration by ONVT: the pivotal role of elevated endogenous 3HB via ketolysis. CR protects the retina from degeneration as follows: (1) CR upregulates ketogenesis in the liver, (2) a prominent increase is observed in the blood and retinal 3HB concentration during CR, (3) adaptive upregulation of the ketolytic pathway through its rate‐limiting enzyme, SCOT, in the retina, (4) acceleration of the TCA cycle flux with an increase in fumarate, an Nrf2 activator and TCA cycle intermediate, (5) translocation of Nrf2 upregulates its downstream antioxidative factors; G6PD, a rate‐limiting enzyme of antioxidative PPP, MnSOD, NQO‐1, and ɤ‐GCLM, and (6) CR suppresses retinal degeneration through preservation of PPP and antioxidative enzymes during ischemic conditions after ONVT. 3HB: 3‐hydroxybutyrate. AcAc: acetoacetate. AcAc‐CoA: acetoacetyl‐CoA. Ac‐CoA: acetyl‐CoA. SCOT: succinyl‐CoA‐3‐oxaloacid CoA transferase. SDH: succinate dehydrogenase. BDH1: D‐3‐hydroxybutyrate dehydrogenase. ACAT1: acetyl‐CoA acetyltransferase 1. CS: citrate synthase. PPP: pentose phosphate pathway
Paper: Ketone body 3‐hydroxybutyrate mimics calorie restriction via the Nrf2 activator, fumarate, in the retina. Yusuke Izuta, et al. Aging Cell. 2018 Feb;17(1):e12699. PMC5770878, F6
Pathway figure: The hypothesized protective effect of CR on retinal degeneration by ONVT: the pivotal role of elevated endogenous 3HB via ketolysis
